PathWhiz reactions with no enzyme recorded

Tumor necrosis factor receptor superfamily member 16 (NGFR) + Beta-nerve growth factor + Kallikrein-2 (KLK2) + Dolichol phosphate-mannose biosynthesis regulatory protein (DPM2) => [NGF-NGFR complex:DPM2-KLK2-NGF complex:Tumor necrosis factor receptor superfamily member 16 (NGFR):1-phosphatidylinositol 4,5-bisphosphate phosphodiesterase gamma-1 (PLCG1):Lysophosphatidic acid receptor 4]
DPM2-KLK2-NGF complex + Tumor necrosis factor receptor superfamily member 16 (NGFR) => [DPM2-KLK2-NGF-NGFR complex:DPM2-KLK2-NGF complex:Tumor necrosis factor receptor superfamily member 16 (NGFR):Lysophosphatidic acid receptor 4:1-phosphatidylinositol 4,5-bisphosphate phosphodiesterase gamma-1 (PLCG1)]
DPM2-KLK2-NGF complex => [NGF-NGFR complex:DPM2-KLK2-NGF complex:Tumor necrosis factor receptor superfamily member 16 (NGFR):1-phosphatidylinositol 4,5-bisphosphate phosphodiesterase gamma-1 (PLCG1):Lysophosphatidic acid receptor 4]
1-phosphatidylinositol 4,5-bisphosphate phosphodiesterase gamma-1 (PLCG1) + Lysophosphatidic acid receptor 4 => [NGF-NGFR complex:DPM2-KLK2-NGF complex:Tumor necrosis factor receptor superfamily member 16 (NGFR):1-phosphatidylinositol 4,5-bisphosphate phosphodiesterase gamma-1 (PLCG1):Lysophosphatidic acid receptor 4]
DPM2-KLK2-NGF complex + Tumor necrosis factor receptor superfamily member 16 (NGFR) + 1-phosphatidylinositol 4,5-bisphosphate phosphodiesterase gamma-1 (PLCG1) + Lysophosphatidic acid receptor 4 => [NGF-NGFR complex:DPM2-KLK2-NGF complex:Tumor necrosis factor receptor superfamily member 16 (NGFR):1-phosphatidylinositol 4,5-bisphosphate phosphodiesterase gamma-1 (PLCG1):Lysophosphatidic acid receptor 4]
[NGF-NGFR complex:DPM2-KLK2-NGF complex:Tumor necrosis factor receptor superfamily member 16 (NGFR):1-phosphatidylinositol 4,5-bisphosphate phosphodiesterase gamma-1 (PLCG1):Lysophosphatidic acid receptor 4] + Water => PIP2
DPM2-KLK2-NGF-NGFR complex + Tumor necrosis factor receptor superfamily member 16 (NGFR) + 1-phosphatidylinositol 4,5-bisphosphate phosphodiesterase gamma-1 (PLCG1) + Lysophosphatidic acid receptor 4 => [DPM2-KLK2-NGF-NGFR complex:Dolichol phosphate-mannose biosynthesis regulatory protein (DPM2):Kallikrein-2 (KLK2):Beta-nerve growth factor:Tumor necrosis factor receptor superfamily member 16 (NGFR):1-phosphatidylinositol 4,5-bisphosphate phosphodiesterase gamma-1 (PLCG1):Lysophosphatidic acid receptor 4]
[DPM2-KLK2-NGF-NGFR complex:Dolichol phosphate-mannose biosynthesis regulatory protein (DPM2):Kallikrein-2 (KLK2):Beta-nerve growth factor:Tumor necrosis factor receptor superfamily member 16 (NGFR):1-phosphatidylinositol 4,5-bisphosphate phosphodiesterase gamma-1 (PLCG1):Lysophosphatidic acid receptor 4] + Water => PIP2
PIP2 => Diacylglycerol (DG or DAG) + Inositol triphosphate (IP3)
GRB2-SHC1-SOS1 complex + Guanosine triphosphate => Guanosine diphosphate + p
Mitogen-activated protein kinase 3 + ETS domain-containing protein Elk-1 => ETS domain-containing protein Elk-1
ETS domain-containing protein Elk-1 + Proto-oncogene c-Fos => Proto-oncogene c-Fos
Transcription factor AP-1 (JUN) with phosphate + Casein kinase II subunit alpha => Transcription factor AP-1
Transcription factor AP-1 + Mitogen-activated protein kinase 8 => Transcription factor AP-1
Transcription factor AP-1 + Mitogen-activated protein kinase 8 without Magnesium => Transcription factor AP-1
Estrogen receptor + Estrogen => [Estrogen receptor:Estrogen]
[Estrogen receptor:Estrogen] => [Estrogen receptor:Estrogen:Proline-, glutamic acid- and leucine-rich protein 1 (PELP1)]
[Estrogen receptor:Estrogen] + Proline-, glutamic acid- and leucine-rich protein 1 (PELP1) => [Estrogen receptor:Estrogen:Proline-, glutamic acid- and leucine-rich protein 1 (PELP1)]
[Estrogen receptor:Estrogen:Proline-, glutamic acid- and leucine-rich protein 1 (PELP1)] => Proto-oncogene tyrosine-protein kinase Src
Proto-oncogene tyrosine-protein kinase Src => [Estrogen receptor:Estrogen:Proline-, glutamic acid- and leucine-rich protein 1 (PELP1):Proto-oncogene tyrosine-protein kinase Src]
[Estrogen receptor:Estrogen:Proline-, glutamic acid- and leucine-rich protein 1 (PELP1):Proto-oncogene tyrosine-protein kinase Src] => ERK1, ERK2
Proline-, glutamic acid- and leucine-rich protein 1 (PELP1) => EP300-PELP1 complex + CREBBP-PELP1 complex
Phosphate => PIP3
GRB2-SHC1-SOS1 complex + Guanosine triphosphate => Guanosine diphosphate + Phosphate
DPM2-KLK2-NGF-NGFR complex => GTPase HRas
GTPase HRas => RAF proto-oncogene serine/threonine-protein kinase without zinc
RAF proto-oncogene serine/threonine-protein kinase without zinc => Active Dual specificity mitogen-activated protein kinase kinase 1 + Dual specificity mitogen-activated protein kinase kinase 2
RAF proto-oncogene serine/threonine-protein kinase without zinc => Dual specificity mitogen-activated protein kinase kinase + Dual specificity mitogen-activated protein kinase kinase 2
RAF proto-oncogene serine/threonine-protein kinase without zinc => Dual specificity mitogen-activated protein kinase kinase 1 + Dual specificity mitogen-activated protein kinase kinase 2
Dual specificity mitogen-activated protein kinase kinase 2 => ERK1, ERK2
Dual specificity mitogen-activated protein kinase kinase => ERK1, ERK2
Dual specificity mitogen-activated protein kinase kinase 1 => ERK1, ERK2
ERK1, ERK2 => Early growth response protein 1
Cyclin-dependent kinase 5 activator 1 => Cell cycle kinase complex CDK5
Cyclin-dependent kinase 5 activator 1 => Cyclin-dependent-like kinase 5 (CDK5)
Cyclin-dependent-like kinase 5 (CDK5) => CDK5-CDK5R1 complex
Dual specificity mitogen-activated protein kinase kinase 1 + CDK5-CDK5R1 complex + Phosphate => Dual specificity mitogen-activated protein kinase kinase 1 (MAP2K1) with phosphate
DnaJ homolog subfamily B member 6 (DNAJB6) => Major prion protein (PRNP)
Major prion protein (PRNP) => PrPsc
LAMA1-LAMB1-LAMC1 complex => Major prion protein (PRNP)
Amyloid-like protein 1 (APLP1) => Major prion protein (PRNP)
Nuclear factor erythroid 2-related factor 2 (NFE2L2) => Major prion protein (PRNP)
Glial fibrillary acidic protein => Major prion protein (PRNP)
Apoptosis regulator Bcl-2 => Major prion protein (PRNP)
Endoplasmic reticulum chaperone BiP (HSPA5) => Major prion protein (PRNP)
DnaJ homolog subfamily B member 1 (DNAJB1) => Major prion protein (PRNP)
40S ribosomal protein SA (RPSA) => Major prion protein (PRNP)
Transcriptional regulatory protein BaeR => Activated transcriptional regulatory protein BaeR
Forkhead box protein O1 => Forkhead box protein O1 with phosphate 
[p300, CREB complex:NFKB1, RELA complex + acetyl] + Histone deacetylase 3 => RELA,NFKB1 Complex
 RNA polymerase sigma 70 => [ RNA polymerase sigma 70:Promoter]
[ RNA polymerase sigma 70:Promoter] =>  RNA polymerase sigma 70
CCND1 => G1/S-specific cyclin-D1
10 Malonyl-CoA + Acyl-carrier protein <=> 3,5,7,9,11,13,15,17,19-Nonaoxo-eicosanoyl-[acp] + 10 Carbon dioxide + 10 Coenzyme A
3,5,7,9,11,13,15,17,19-Nonaoxo-eicosanoyl-[acp]  <=> 7,9,12-Decaketide intermediate 1
3,5,7,9,11,13,15-Heptaoxo-hexadecanoyl-[acp] <=> 7,9,12-Octaketide intermediate 1 + 7,9,12-Octaketide intermediate 2 + 7,9,12-Octaketide intermediate 3
18-Carbamoyl-3,5,7,9,11,13,15,17-octaoxooctadecanoyl-[acp]  <=> C-9 Reduced nonaketamide + Nonaketamide monocyclic intermediate + Nonaketamide tricyclic intermediate
3,5,7,9,11,13,15,17,19-Nonaoxo-eicosanoyl-[acp]  <=> 7,9,12-Decaketide intermediate 1 + 7,9,12-Decaketide intermediate 2 + 7,9,12-Decaketide intermediate 3
Deoxynogalonate <=> 7,12-Decaketide intermediate 1 + Decaketide tricyclic intermediate + 9,14-Decaketide intermediate 1
	 3,5,7,9,11,13,15-Heptaoxo-hexadecanoyl-[acp] <=> 7,9,12-Octaketide intermediate 1
3,5,7,9,11,13,15,17,19-Nonaoxo-eicosanoyl-[acp]  <=> 7,12-Decaketide intermediate 1 + Water
3,5,7,9,11,13,15,17,19-Nonaoxo-eicosanoyl-[acp]  <=> 9,14-Decaketide intermediate 1 + 2 Water
Uridine 5'-triphosphate + D-Glucose 1-phosphate  <=>  C00013 + Uridine diphosphate glucose
Mevalonic acid => Isopentenyl pyrophosphate
Isopentenyl pyrophosphate => Squalene
Squalene => Cholesterol
Dyspropterin => 7,8-dihydropterin
Allantoin => (S)-(+)-allantoin
D-Serine => L-serine deaminase II
L-serine deaminase II => 2-Aminoacrylic acid + Water + Hydrogen
L-serine deaminase II => 2-Aminoacrylic acid + Water + Hydrogen Ion
[Gαq:Guanosine diphosphate:Gβγ:Type-1 angiotensin II receptor] => [Guanosine triphosphate:Gαq] + [Angiotensin II:Type-1 angiotensin II receptor] + Gβγ
α-D-Glucose => D-Glucose
α-D-Glucose => β-D-Glucose
10-Formyltetrahydrofolate => N5-Formyl-THF